# Adenosine 5'-pentaphosphate
KEGG compound C20198

Properties:
  Formula: C10H18N5O19P5
  Exact mass: 666.9284
  Mol weight: 667.14

Reactions:
  P1,P6-Bis(5'-adenosyl)hexaphosphate + H2O <=> Adenosine 5'-pentaphosphate + AMP (R09881, EC 3.6.1.60)

Cross-references:
  CAS: 14535-90-1
  PubChem: 163311941
  PDB-CCD: 5FA[PDBj]
